Organism: Carsonella ruddii (strain PV)

Sub-pathway: L-arginine from L-ornithine and carbamoyl phosphate
Step 2 of 3: Argininosuccinate synthase, gene argG (CRP_104), UniProt Q05FN6, EC 6.3.4.5
  L-citrulline + L-aspartate + ATP = 2-(N(omega)-L-arginino)succinate + AMP + diphosphate + H(+) [RHEA:10932]
  Location: Cytoplasm
  Evidence for the pathway: by sequence model

Pathway: L-arginine biosynthesis (amino-acid biosynthesis) in Carsonella ruddii (strain PV).
